Reaction: NADH + 3-(2-hydroxyphenyl)propanoate + H(+) + O2 = 3-(2,3-dihydroxyphenyl)propanoate + NAD(+) + H2O
Mass and charge balanced.
Compounds:
- NADH (MNXM10; chebi:57945), C21H27N7O14P2, charge -2, SMILES NC(=O)C1=CN([C@@H]2O[C@H](COP(=O)([O-])OP(=O)([O-])OC[C@H]3O[C@@H](N4C=NC5=C4N=CN=C5N)[C@H](O)[C@@H]3O)[C@@H](O)[C@H]2O)C=CC1
- 3-(2-hydroxyphenyl)propanoate (MNXM1133; chebi:46957), C9H9O3, charge -1, SMILES O=C([O-])CCC1=C(O)C=CC=C1
- H(+) (MNXM1; mnx:PROTON), H, charge 1, SMILES [H+]
- O2 (MNXM735438; chebi:15379), O2, charge 0, SMILES O=O
- 3-(2,3-dihydroxyphenyl)propanoate (MNXM826; chebi:46951), C9H9O4, charge -1, SMILES O=C([O-])CCC1=C(O)C(O)=CC=C1
- NAD(+) (MNXM8; chebi:57540), C21H26N7O14P2, charge -1, SMILES NC(=O)C1=CC=C[N+]([C@@H]2O[C@H](COP(=O)([O-])OP(=O)([O-])OC[C@H]3O[C@@H](N4C=NC5=C4N=CN=C5N)[C@H](O)[C@@H]3O)[C@@H](O)[C@H]2O)=C1
- H2O (WATER; mnx:WATER), H2O, charge 0, SMILES [H]O[H]

The same reaction in each source database:
- KEGG: 3-(2-Hydroxyphenyl)propanoate + Oxygen + NADH + H+ <=> 3-(2,3-Dihydroxyphenyl)propanoate + NAD+ + H2O
- MetaCyc: H+ + melilotate + dioxygen + NADH => 3-(2,3-dihydroxyphenyl)propanoate + H2O + NAD+
- Rhea: 3-(2-hydroxyphenyl)propanoate + NADH + O2 + H(+) = 3-(2,3-dihydroxyphenyl)propanoate + NAD(+) + H2O
- ModelSEED: NADH + O2 + H+ + Melilotate = H2O + NAD + 2,3-Dihydroxyphenylpropanoate
- VMH: O2 + h + Nicotinamide adenine dinucleotide - reduced + Melilotate => Water + Nicotinamide adenine dinucleotide + 3-(2,3-Dihydroxyphenyl)propanoate

Names: 3-(2-hydroxyphenyl)propanoate,NADH2:oxygen oxidoreductase(3-hydroxylating); 2-hydroxyphenylpropionate hydroxylase; 2-hydroxyphenylpropionic hydroxylase; 3-(2-hydroxyphenyl)propanoate,NADH2:oxygen; 3-(2-hydroxyphenyl)propanoate,NADH:oxygen oxidoreductase (3-hydroxylating); R03369; melilotate 3-monooxygenase; melilotate hydroxylase; melilotic hydroxylase; oxidoreductase(3-hydroxylating)
EC numbers: 1.14.13.4 (melilotate 3-monooxygenase)
Source identifiers: KEGG R03369, MetaCyc MELILOTATE-3-MONOOXYGENASE-RXN, Rhea 17669, ModelSEED rxn02416, VMH MELTOX
MetaNetX MNXR108125
